Reactive Oxygen Species
Ovis aries, Comparative Toxicogenomics Database, MeSH D017382

Interactions in context:
- [PTGS1 protein results in increased activity of and results in increased oxidation of 3,4-Dihydroxyphenylacetic Acid] which results in increased chemical synthesis of Reactive Oxygen Species (PMID 19374330)
- [[PTGS1 protein results in increased activity of and results in increased oxidation of 3,4-Dihydroxyphenylacetic Acid] which results in increased chemical synthesis of Reactive Oxygen Species] which results in increased abundance of 8-Hydroxy-2'-Deoxyguanosine (PMID 19374330)
- [PTGS1 protein results in increased activity of and results in increased oxidation of Dopamine] which results in increased chemical synthesis of Reactive Oxygen Species (PMID 19374330)
- [[PTGS1 protein results in increased activity of and results in increased oxidation of Dopamine] which results in increased chemical synthesis of Reactive Oxygen Species] which results in increased abundance of 8-Hydroxy-2'-Deoxyguanosine (PMID 19374330)
- [PTGS1 protein results in increased activity of and results in increased oxidation of Levodopa] which results in increased chemical synthesis of Reactive Oxygen Species (PMID 19374330)
- [[PTGS1 protein results in increased activity of and results in increased oxidation of Levodopa] which results in increased chemical synthesis of Reactive Oxygen Species] which results in increased abundance of 8-Hydroxy-2'-Deoxyguanosine (PMID 19374330)

Effects on cell and tissue processes:
- 4-phenylbutyric acid inhibits the reaction [[bisphenol A affects reactive oxygen species metabolic process] which results in increased abundance of Reactive Oxygen Species], in Trophoblasts, Cells, Cultured, Mitochondria (PMID 37691111)
- [bisphenol A affects reactive oxygen species metabolic process] which results in increased abundance of Reactive Oxygen Species, in Placenta, Mitochondria (PMID 37691111)
- [bisphenol A affects reactive oxygen species metabolic process] which results in increased abundance of Reactive Oxygen Species, in Trophoblasts, Cells, Cultured, Mitochondria (PMID 36841186, 37691111)
- [bisphenol A affects reactive oxygen species metabolic process] which results in increased abundance of Reactive Oxygen Species, in Placenta (PMID 36841186)
- Chloroquine promotes the reaction [[bisphenol A affects reactive oxygen species metabolic process] which results in increased abundance of Reactive Oxygen Species], in Trophoblasts, Cells, Cultured, Mitochondria (PMID 36841186)
- [Genistein affects reactive oxygen species metabolic process] which results in increased abundance of Reactive Oxygen Species, in Granulosa Cells, Cells, Cultured (PMID 38578078)
- Sirolimus inhibits the reaction [[bisphenol A affects reactive oxygen species metabolic process] which results in increased abundance of Reactive Oxygen Species], in Trophoblasts, Cells, Cultured, Mitochondria (PMID 36841186)
- Tunicamycin promotes the reaction [[bisphenol A affects reactive oxygen species metabolic process] which results in increased abundance of Reactive Oxygen Species], in Trophoblasts, Cells, Cultured, Mitochondria (PMID 37691111)
